MNXR155608: Diacylglycerol kinase(16:1(9Z)/18:1(9Z))

Reaction: 1,2-Diacyl-sn-glycerol(16:1(9Z)/18:1(9Z)) (MNXM1091524) + ATP (MNXM3) = 1-9-hexadecenoyl-2-9-octadecenoyl-sn-glycerol-3-phosphate (MNXM1093536) + ADP (MNXM40333)
Not balanced or not checked.
Compounds:
- 1,2-Diacyl-sn-glycerol(16:1(9Z)/18:1(9Z)) (MNXM1091524; biggM:12dgr1619Z1819Z)
- ATP (MNXM3; chebi:30616), C10H12N5O13P3, charge -4, SMILES NC1=NC=NC2=C1N=CN2[C@@H]1O[C@H](COP(=O)([O-])OP(=O)([O-])OP(=O)([O-])[O-])[C@@H](O)[C@H]1O
- 1-9-hexadecenoyl-2-9-octadecenoyl-sn-glycerol-3-phosphate (MNXM1093536; biggM:pa1619Z1819Z)
- ADP (MNXM40333; chebi:456216), C10H12N5O10P2, charge -3, SMILES NC1=NC=NC2=C1N=CN2[C@@H]1O[C@H](COP(=O)([O-])OP(=O)([O-])[O-])[C@@H](O)[C@H]1O

The same reaction in each source database:
- BiGG DAGK_HDE_OLE_c (Diacylglycerol kinase(16:1(9Z)/18:1(9Z))): ADP C10H12N5O10P2 + H+ + 1-9-hexadecenoyl-2-9-octadecenoyl-sn-glycerol-3-phosphate = ATP C10H12N5O13P3 + 1,2-Diacyl-sn-glycerol(16:1(9Z)/18:1(9Z))
